Embryonic liver development
Wnt/β-catenin signaling in hepatic organogenesis. Kari Nejak-Bowen, et al. Organogenesis. 2008 Apr-Jun;4(2):92-99. PMC2634254, F2

Model of embryonic liver development. Signals such as FGF-1, FGF-2 and BMP4 emanating from the cardiac mesoderm specify the foregut endoderm to begin expressing liver-specific genes. The Foxa transcription factors are also required for foregut endoderm specification. The resulting hepatoblasts, which are albumin and a-fetoprotein positive, proliferate and expand. Hepatoblasts express transcription factors such as Hex, Hlx and Prox1, which are essential for liver proliferation and differentiation. HNF-6, HNF-1β and the Notch/Jagged signaling pathway induce differentiation toward a biliary epithelial lineage, while HNF-4α followed by C/EBPα produces mature hepatocytes.

Candidate Homo sapiens genes, from OCR of the figure and alias matching: FGF1, FGF2, BMP4, HGF, ALB, AFP, PROX1, HNF4A
